EC 3.3.2.10: soluble epoxide hydrolase (BRENDA) (part 7 of 26)

Inhibitors (-) (continued):
- 1-[(2,4-dimethylphenyl)sulfonyl]-N-[4-(morpholin-4-yl)phenyl]piperidine-4-carboxamide; Homo sapiens [Pecic 2013]
- 1-[(2,4-dimethylphenyl)sulfonyl]-N-[4-(piperidin-1-yl)phenyl]piperidine-4-carboxamide; Homo sapiens [Pecic 2013]
- 1-[(2,4-dimethylphenyl)sulfonyl]-N-[4-(propan-2-yl)phenyl]piperidine-4-carboxamide; Homo sapiens [Pecic 2013]
- 1-[(2,4-dimethylphenyl)sulfonyl]-N-[4-(trifluoromethoxy)phenyl]piperidine-4-carboxamide; Homo sapiens [Pecic 2013]
- 1-[(2,4-dimethylphenyl)sulfonyl]-N-[4-(trifluoromethyl)phenyl]piperidine-4-carboxamide; Homo sapiens [Pecic 2013]
- 1-[(2,4-dimethylphenyl)sulfonyl]-N-[4-[(trifluoromethyl)sulfonyl]phenyl]piperidine-4-carboxamide; Homo sapiens [Pecic 2013]
- 1-[(2,4-dimethylphenyl)sulfonyl]-N-phenylpiperidine-4-carboxamide; Homo sapiens [Pecic 2013]
- 1-[(2-bromophenyl)sulfonyl]-N-(2,4-dichlorobenzyl)piperidine-4-carboxamide (63% inhibition at 200 nM); Homo sapiens [Xie 2009]
- 1-[(2-chloroethyl)sulfonyl]-N-(2,4-dichlorobenzyl)piperidine-4-carboxamide (31% inhibition at 200 nM); Homo sapiens [Xie 2009]
- 1-[(4-bromoisoquinolin-5-yl)sulfonyl]-N-(2,4-dichlorobenzyl)piperidine-4-carboxamide (37% inhibition at 200 nM); Homo sapiens [Xie 2009]
- 1-[(4-bromophenyl)sulfonyl]-N-(2,4-dichlorobenzyl)piperidine-4-carboxamide (32% inhibition at 200 nM); Homo sapiens [Xie 2009]
- 1-[(4-chloro-2,5-dimethylphenyl)sulfonyl]-N-(2,4-dichlorobenzyl)piperidine-4-carboxamide (97% inhibition at 200 nM); Homo sapiens [Xie 2009]
- 1-[(4-tert-butylphenyl)sulfonyl]-N-(2,4-dichlorobenzyl)piperidine-4-carboxamide (85% inhibition at 200 nM); Homo sapiens [Xie 2009]
- 1-[(5-bromothiophen-2-yl)sulfonyl]-N-(2,4-dichlorobenzyl)piperidine-4-carboxamide (43% inhibition at 200 nM); Homo sapiens [Xie 2009]
- 1-[(5-chlorothiophen-2-yl)sulfonyl]-N-(2,4-dichlorobenzyl)piperidine-4-carboxamide (52% inhibition at 200 nM); Homo sapiens [Xie 2009]
- 1-[1-(2-methylbutanoyl)piperidin-4-yl]-3-[4-(propan-2-yl)phenyl]urea; Homo sapiens, Rattus norvegicus [Lee 2014]
- 1-[1-(2-methylbutanoyl)piperidin-4-yl]-3-[4-(trifluoromethoxy)phenyl]urea; Homo sapiens, Rattus norvegicus [Lee 2014]
- 1-[1-(2-methylbutanoyl)piperidin-4-yl]-3-[4-(trifluoromethyl)phenyl]urea; Homo sapiens, Rattus norvegicus [Lee 2014]
- 1-[1-(2-methylpropanoyl)piperidin-4-yl]-3-[4-(trifluoromethoxy)phenyl]urea; Homo sapiens, Rattus norvegicus [Lee 2014]
- 1-[1-(2-methylpropanoyl)piperidin-4-yl]-3-[4-(trifluoromethyl)phenyl]urea; Homo sapiens, Rattus norvegicus [Lee 2014]
- 1-[1-(3-methylbutanoyl)piperidin-4-yl]-3-[4-(trifluoromethyl)phenyl]urea; Homo sapiens, Rattus norvegicus [Lee 2014]
- 1-[1-(4,4,4-trifluorobutanoyl)piperidin-4-yl]-3-[4-(trifluoromethyl)phenyl]urea; Homo sapiens, Rattus norvegicus [Lee 2014]
- 1-[1-(butylsulfonyl)piperidin-4-yl]-3-[4-(trifluoromethoxy)phenyl]urea; Homo sapiens, Rattus norvegicus [Lee 2014]
- 1-[1-(butylsulfonyl)piperidin-4-yl]-3-[4-(trifluoromethyl)phenyl]urea; Homo sapiens, Rattus norvegicus [Lee 2014]
- 1-[1-(cyclopropylcarbonyl)piperidin-4-yl]-3-[4-(trifluoromethyl)phenyl]urea; Homo sapiens, Rattus norvegicus [Lee 2014]
- 1-[1-(cyclopropylsulfonyl)piperidin-4-yl]-3-[4-(trifluoromethyl)phenyl]urea; Homo sapiens, Rattus norvegicus [Lee 2014]
- 1-[1-(ethylsulfonyl)piperidin-4-yl]-3-[4-(trifluoromethyl)phenyl]urea; Homo sapiens, Rattus norvegicus [Lee 2014]
- 1-[1-(methylsulfonyl)piperidin-4-yl]-3-[4-(trifluoromethoxy)phenyl]urea; Canis lupus familiaris, Homo sapiens [Tsai 2010]
- 1-[1-(methylsulfonyl)piperidin-4-yl]-3-[4-(trifluoromethyl)phenyl]urea; Homo sapiens, Rattus norvegicus [Lee 2014]
- 1-[1-(methylsulfonyl)piperidin-4-yl]-3-tricyclo[3.3.1.13,7]dec-1-ylurea; Mus musculus [Marino 2009]
- 1-[1-(propan-2-ylsulfonyl)piperidin-4-yl]-3-[4-(trifluoromethyl)phenyl]urea; Homo sapiens, Rattus norvegicus [Lee 2014]
- 1-[1-(propylsulfonyl)piperidin-4-yl]-3-[4-(trifluoromethyl)phenyl]urea; Homo sapiens, Rattus norvegicus [Lee 2014]
- 1-[1-[(2,2,2-trifluoroethyl)sulfonyl]piperidin-4-yl]-3-[4-(trifluoromethyl)phenyl]urea; Homo sapiens, Rattus norvegicus [Lee 2014]
- 1-[1-[(2S)-2-methylbutanoyl]piperidin-4-yl]-3-[4-(trifluoromethoxy)phenyl]urea; Homo sapiens, Rattus norvegicus [Lee 2014]
- 1-[1-[(2S)-2-methylbutanoyl]piperidin-4-yl]-3-[4-(trifluoromethyl)phenyl]urea; Homo sapiens, Rattus norvegicus [Lee 2014]
- 1-[2-[(cyclohexylcarbamoyl)amino]benzyl]-1H-pyrrole-2-carboxylic acid; Homo sapiens [la Buscato 2012]
- 1-[2-methyl-6-(methylamino)pyridin-4-yl]-N-[2-(trifluoromethyl)benzyl]piperidine-4-carboxamide; Rattus norvegicus [Thalji 2013]
- 1-[2-methyl-6-(methylamino)pyrimidin-4-yl]-N-[2-(trifluoromethyl)benzyl]piperidine-4-carboxamide; Rattus norvegicus [Thalji 2013]
- 1-[3-(3-morpholin-4-ylpropoxy)phenyl]-3-[(3S,5S)-tricyclo[3.3.1.13,7]dec-1-yl]thiourea; Homo sapiens [Anandan 2009]
- 1-[3-(3-morpholin-4-ylpropoxy)phenyl]-3-[(3S,5S)-tricyclo[3.3.1.13,7]dec-1-yl]urea; Homo sapiens [Anandan 2009]
- 1-[3-(3-morpholin-4-ylpropoxy)phenyl]-3-[4-(trifluoromethoxy)phenyl]urea; Homo sapiens [Anandan 2009]
- 1-[3-(3-morpholin-4-ylpropoxy)phenyl]-3-[4-(trifluoromethyl)phenyl]urea; Homo sapiens [Anandan 2009]
- 1-[3-(4-nitrophenyl)oxiran-2-yl]ethanol (IC50 is 0.0023 mM); Mus musculus [Morisseau 1998]
- 1-[3-(4-nitrophenyl)oxiran-2-yl]ethanol (IC50 is 0.0187 mM); Homo sapiens [Morisseau 1998]
- 1-[3-(4-nitrophenyl)oxiran-2-yl]ethanone (IC50 is 0.163 mM); Mus musculus [Morisseau 1998]
- 1-[3-(4-nitrophenyl)oxiran-2-yl]ethanone (IC50 is 0.269 mM); Homo sapiens [Morisseau 1998]
- 1-[3-([[4-(trifluoromethoxy)phenyl]carbamoyl]amino)benzyl]-1H-pyrrole-2-carboxylic acid; Homo sapiens [la Buscato 2012]
- 1-[3-(morpholin-4-ylcarbonyl)phenyl]-3-[4-(trifluoromethyl)phenyl]urea; Mus musculus [Marino 2009]
- 1-[3-(trifluoromethyl)pyridin-2-yl]piperazine; Homo sapiens [Amano 2015]
- 1-[3-[(cyclohexylcarbamoyl)amino]benzyl]-1H-pyrrole-2-carboxylic acid; Homo sapiens [la Buscato 2012]
- 1-[3-methyl-5-(methylamino)phenyl]-N-[2-(trifluoromethyl)benzyl]piperidine-4-carboxamide; Rattus norvegicus [Thalji 2013]
- 1-[4,6-bis(methylamino)-1,3,5-triazin-2-yl]-N-[2-(trifluoromethyl)benzyl]piperidine-4-carboxamide; Rattus norvegicus [Thalji 2013]
- 1-[4-(1,1,1,2,3,3,3-heptafluoropropan-2-yl)phenyl]-3-[1-(2-methylbutanoyl)piperidin-4-yl]urea; Homo sapiens, Rattus norvegicus [Lee 2014]
- 1-[4-(1,1,1,2,3,3,3-heptafluoropropan-2-yl)phenyl]-3-[1-(3,3,3-trifluoropropanoyl)piperidin-4-yl]urea; Homo sapiens, Rattus norvegicus [Lee 2014]
- 1-[4-([[4-(trifluoromethoxy)phenyl]carbamoyl]amino)benzyl]-1H-pyrrole-2-carboxylic acid; Homo sapiens [la Buscato 2012]
- 1-[4-(dimethylamino)-6-methyl-1,3,5-triazin-2-yl]-N-[2-(trifluoromethyl)benzyl]piperidine-4-carboxamide; Rattus norvegicus [Thalji 2013]
- 1-[4-(methylamino)-6-(4-methylpiperazin-1-yl)-1,3,5-triazin-2-yl]-N-[2-(trifluoromethyl)benzyl]piperidine-4-carboxamide; Rattus norvegicus [Thalji 2013]
- 1-[4-(methylamino)-6-phenyl-1,3,5-triazin-2-yl]-N-[2-(trifluoromethyl)benzyl]piperidine-4-carboxamide; Rattus norvegicus [Thalji 2013]
- 1-[4-(trifluoromethyl)phenyl]-3-[1-(3,3,3-trifluoropropanoyl)piperidin-4-yl]urea; Homo sapiens, Rattus norvegicus [Lee 2014]
- 1-[4-(trifluoromethyl)pyridin-2-yl]-1H-pyrazol-4-ol; Homo sapiens [Amano 2015]
- 1-[4-[(2-methoxyethyl)amino]-6-methyl-1,3,5-triazin-2-yl]-N-[2-(trifluoromethyl)benzyl]piperidine-4-carboxamide; Rattus norvegicus [Thalji 2013]
- 1-[4-[(cyclohexylcarbamoyl)amino]benzyl]-1H-pyrrole-2-carboxylic acid; Homo sapiens [la Buscato 2012]
- 1-[4-[2-(2-ethoxyethoxy)ethoxy]cyclohexyl]-3-tricyclo[3.3.1.13,7]dec-1-ylurea; Mus musculus [Marino 2009]
- 1-[4-[2-(2-ethoxyethoxy)ethoxy]phenyl]-3-tricyclo[3.3.1.13,7]dec-1-ylurea; Mus musculus [Marino 2009]
- 1-[4-[2-(morpholin-4-yl)ethoxy]cyclohexyl]-3-tricyclo[3.3.1.13,7]dec-1-ylurea; Mus musculus [Marino 2009]
- 1-[4-[4-(hydroxymethyl)phenoxy]cyclohexyl]-3-tricyclo[3.3.1.13,7]dec-1-ylurea; Gallus gallus [Shihadih 2015]
- 1-[4-[[2-(dimethylamino)ethyl](methyl)amino]-6-(methylamino)-1,3,5-triazin-2-yl]-N-[2-(trifluoromethyl)benzyl]piperidine-4-carboxamide; Rattus norvegicus [Thalji 2013]
- 1-[4-cyclohexyl-6-(methylamino)-1,3,5-triazin-2-yl]-N-[2-(trifluoromethyl)benzyl]piperidine-4-carboxamide; Rattus norvegicus [Thalji 2013]
- 1-[4-ethyl-6-(methylamino)-1,3,5-triazin-2-yl]-N-[2-(trifluoromethyl)benzyl]piperidine-4-carboxamide; Rattus norvegicus [Thalji 2013]
- 1-[4-methyl-6-(methylamino)-1,3,5-triazin-2-yl]-N-[2-(trifluoromethoxy)benzyl]piperidine-4-carboxamide; Rattus norvegicus [Thalji 2013]
- 1-[4-methyl-6-(methylamino)-1,3,5-triazin-2-yl]-N-[2-(trifluoromethyl)benzyl]piperidine-4-carboxamide; Rattus norvegicus [Thalji 2013]
- 1-[4-methyl-6-(methylamino)-1,3,5-triazin-2-yl]-N-[2-(trifluoromethyl)benzyl]piperidine-4-carboxamide (analysis of the crystal structure of enzyme-inhibitor complex); Homo sapiens [Lee 2017]
- 1-[4-methyl-6-(methylamino)-1,3,5-triazin-2-yl]-N-[3-(trifluoromethoxy)benzyl]piperidine-4-carboxamide; Rattus norvegicus [Thalji 2013]
- 1-[4-methyl-6-(methylamino)-1,3,5-triazin-2-yl]-N-[[[4-bromo-2-(trifluoromethoxy)]-phenyl]methyl]-4-piperidinecarboxamide; Rattus norvegicus [Thalji 2013]
- 1-[4-methyl-6-(methylamino)pyridin-2-yl]-N-[2-(trifluoromethyl)benzyl]piperidine-4-carboxamide; Rattus norvegicus [Thalji 2013]
- 1-[4-methyl-6-(methylamino)pyrimidin-2-yl]-N-[2-(trifluoromethyl)benzyl]piperidine-4-carboxamide; Rattus norvegicus [Thalji 2013]
- 1-[4-methyl-6-(morpholin-4-yl)-1,3,5-triazin-2-yl]-N-[2-(trifluoromethyl)benzyl]piperidine-4-carboxamide; Rattus norvegicus [Thalji 2013]
- 1-[4-methyl-6-(propan-2-ylamino)-1,3,5-triazin-2-yl]-N-[2-(trifluoromethyl)benzyl]piperidine-4-carboxamide; Rattus norvegicus [Thalji 2013]
- 1-[5-[2-(2-ethoxyethoxy)ethoxy]pentyl]-3-tricyclo[3.3.1.13,7]dec-1-ylurea; Canis lupus familiaris, Homo sapiens [Tsai 2010, Nishi 2010]
- 1-[5-[3-(morpholin-4-yl)propoxy]pentyl]-3-tricyclo[3.3.1.13,7]dec-1-ylurea; Mus musculus [Marino 2009]
- 1-[6-methyl-2-(methylamino)pyrimidin-4-yl]-N-[2-(trifluoromethyl)benzyl]piperidine-4-carboxamide; Rattus norvegicus [Thalji 2013]
- 1-[6-methyl-4-(methylamino)pyridin-2-yl]-N-[2-(trifluoromethyl)benzyl]piperidine-4-carboxamide; Rattus norvegicus [Thalji 2013]
- 1-[[1-((adamant-1-yl)methylcarbamoyl)piperidin-4-yl]methyl]-3-[(adamant-1-yl)methyl]urea; Homo sapiens [Burmistrov 2014]
- 1-[[4-(acetylamino)phenyl]sulfonyl]-N-(2,4-dichlorobenzyl)piperidine-4-carboxamide (53% inhibition at 200 nM); Homo sapiens [Xie 2009]
- 1-[[4-(trifluoromethoxy)phenyl]carbamoyl]piperidine-4-carboxylic acid; Rattus norvegicus [Eldrup 2010]
- 1-[cis-4-(4-fluorophenoxy)cyclohexyl]-3-tricyclo[3.3.1.13,7]dec-1-ylurea; Mus musculus [Marino 2009]
- 1-[cis-4-(4-methoxyphenoxy)cyclohexyl]-3-tricyclo[3.3.1.13,7]dec-1-ylurea; Mus musculus [Marino 2009]
- 1-[cis-4-(benzyloxy)cyclohexyl]-3-tricyclo[3.3.1.13,7]dec-1-ylurea; Mus musculus [Marino 2009]
- 1-[cis-4-(cyclohexylmethoxy)cyclohexyl]-3-tricyclo[3.3.1.13,7]dec-1-ylurea; Mus musculus [Marino 2009]
- 1-[cis-4-[(2-methylbenzyl)oxy]cyclohexyl]-3-tricyclo[3.3.1.13,7]dec-1-ylurea; Mus musculus [Marino 2009]
- 1-[cis-4-[(4-bromobenzyl)oxy]cyclohexyl]-3-tricyclo[3.3.1.13,7]dec-1-ylurea; Mus musculus [Marino 2009]
- 1-adamantan-1-yl-3-(5-(2-(2-ethoxyethoxy)ethoxy)-pentyl)urea; Mus musculus [Fife 2008]
- 1-adamantan-1-yl-3-(5-(2-(2-ethoxyethoxy)ethoxy)pentyl)urea; Mus musculus, Rattus norvegicus [Gross 2009]
- 1-adamantan-1-yl-3-(5-(2-[2-(2,2,2-trifluoroethoxy)ethoxy]-ethoxy)pentyl)urea; Homo sapiens [Kim 2007b]
- 1-adamantan-1-yl-3-(5-(2-[2-(4-ethylphenoxy)ethoxy]-ethoxy)pentyl)urea; Homo sapiens [Kim 2007b]
- 1-adamantan-1-yl-3-(5-[2-(2-ethoxyethoxy)ethoxy]pentyl)urea (i.e. 1-adamantan-1-yl-3-(5-[2-(2-ethoxyethoxy)ethoxy]pentyl)urea); Canis lupus, Felis catus, Homo sapiens, Mesocricetus auratus, Mus musculus, Rattus norvegicus [Hwang 2007]
- 1-adamantan-1-yl-3-(5-[4-propyloxy]butyl)-urea; Homo sapiens [Kim 2007b]
- 1-adamantan-1-yl-3-(5-[4-propyloxy]propyl)-urea; Homo sapiens [Kim 2007b]
- 1-adamantan-1-yl-3-(5-butoxypentyl)urea; Homo sapiens [Kim 2007b]
- 1-adamantan-1-yl-3-(5-hexoxypropyl)urea; Homo sapiens [Kim 2007b]
- 1-adamantan-1-yl-3-(5-pentoxybutyl)urea; Homo sapiens [Kim 2007b]
- 1-adamantan-1-yl-3-(5-propyloxyhexyl)urea; Homo sapiens [Kim 2007b]
- 1-adamantan-1-yl-3-[5-[2-(2-ethoxyethoxy)ethoxy]pentyl]urea (IK-950); Mus musculus [Keserue 2008]
- 1-adamantan-1-yl-3-{5-[2-(2-ethoxy-ethoxy)-ethoxy]-pentyl}-urea (i.e. AEPU, shows beneficial effects in cardiac hypertrophy, evaluation in a clinically relevant murine model of myocardial infarction, overview); Mus musculus [Li 2009]
- 1-adamantan-3-(5-(2-(2-ethylethoxy) ethoxy)pentyl) urea; Mus musculus, Rattus norvegicus [Wang 2010]
- 1-adamantan-3-(5-(2-(2-ethylethoxy)ethoxy)pentyl)urea; Rattus norvegicus, Mus musculus [Inceoglu 2008, Marino 2009]
- 1-adamantan-3-(5-(2-(2-ethylethoxy)ethoxy)pentyl)urea (highly potent and selective sEH inhibitor); Homo sapiens, Mus musculus [Ulu 2008]
- 1-adamantanyl-3-(5-(2-(2-ethoxyethoxy)ethoxy)pentyl)urea; Homo sapiens [Shen 2009c]
- 1-adamantanyl-3-(5-(2-(2-ethoxyethoxy)ethoxy)pentyl)urea (i.e. AEPU); Homo sapiens, Mus musculus [Qiu 2011]
- 1-adamantyl-3-(1-acetylpiperidin-4-yl)-urea; Homo sapiens [Burmistrov 2014]
- 1-adamantyl-3-(5-[2-(2-ethylethoxy)ethoxy]pentyl)urea (i.e. compound 950); Mus musculus [Schmelzer 2005]
- 1-adamantyl-3-cyclohexylurea; Mus musculus, Homo sapiens [Keserue 2008, Keserue 2010]
- 1-adamantyl-3-cyclohexylurea (a sEH-selective inhibitor); Mus musculus [Marowsky 2009]
- 1-benzyl-3-tricyclo[3.3.1.13,7]dec-1-ylurea; Homo sapiens [Kim 2014]
- 1-Benzylimidazole (microsomal activity with cis-stilbene oxide as substrate); Homo sapiens [Thomas 1990]
- 1-cycloheptyl-3-[1-(2-methylbutanoyl)piperidin-4-yl]urea; Homo sapiens, Rattus norvegicus [Lee 2014]
- 1-cyclohexyl-3-[1-(2-methylbutanoyl)piperidin-4-yl]urea; Homo sapiens, Rattus norvegicus [Lee 2014]
- 1-cyclohexyl-3-[3-(3-morpholin-4-ylpropoxy)phenyl]urea; Homo sapiens [Anandan 2009]
- 1-cyclohexyl-3-dodecyl urea; Homo sapiens [Wolf 2006, Shen 2009c]
- 1-cyclohexyl-3-dodecyl urea (0.1 mM, complete inhibition of epoxide hydrolase activity, no inhibition of phosphatase activity; complete inhibition at 0.1 mM); Homo sapiens [Newman 2003]
- 1-cyclohexyl-3-dodecyl urea (i.e. CDU); Homo sapiens, Mus musculus [Qiu 2011]
- 1-cyclohexyl-3-dodecylurea (i.e. 1-cyclohexyl-3-dodecyl-urea); Homo sapiens, Mus musculus [Jones 2005]
- 1-cyclohexyl-3-dodecylurea (i.e. 1-cyclohexyl-3-dodecyl-urea, strong inhibition); Gallus gallus [Harris 2006]
- 1-cyclohexyl-3-dodecylurea (i.e. CDU); Rattus norvegicus [Eldrup 2010]
- 1-cyclohexyl-3-ethyl urea; Homo sapiens [Wolf 2006]
- 1-cyclohexyl-3-ethyl urea (0.1 mM, 54% inhibition of epoxide hydrolase activity, no inhibition of phosphatase activity; 54% inhibition at 0.1 mM); Homo sapiens [Newman 2003]
- 1-cyclohexyl-3-ethyl urea (i.e. CEU); Homo sapiens [Xie 2010]
- 1-cyclohexyl-3-ethylurea (i.e. N-cyclohexyl-N'-ethylurea); Homo sapiens, Mus musculus, Gallus gallus [Jones 2005, Harris 2006]
- 1-cyclohexyl-3-hexyl urea; Homo sapiens [Wolf 2006]
- 1-cyclohexyl-3-hexyl urea (0.1 mM, complete inhibition of epoxide hydrolase activity, 4% inhibition of phosphatase activity; complete inhibition at 0.1 mM); Homo sapiens [Newman 2003]
- 1-cyclohexyl-3-hexylurea (i.e. N-cyclohexyl-N'-hexylurea); Homo sapiens, Mus musculus [Jones 2005]
- 1-trichloropropene oxide; Homo sapiens [Thomas 1990]
- 1-trifluoromethoxyphenyl-3-(1-acetylpiperidin-4-yl) urea (i.e. TPAU); Homo sapiens, Mus musculus [Qiu 2011]
- 1-trifluoromethoxyphenyl-3-(1-acetylpiperidin-4-yl)-urea; Homo sapiens, Rattus norvegicus [Lee 2014]
- 1-trifluoromethoxyphenyl-3-(1-acetylpiperidin-4-yl)urea; Homo sapiens, Mus musculus, Rattus norvegicus [Liu 2009a, Inceoglu 2008]
- 1-trifluoromethoxyphenyl-3-(1-propionylpiperidin-4-yl) urea; Mus musculus, Rattus norvegicus [Burmistrov 2018]
- 1-trifluoromethoxyphenyl-3-(1-propionylpiperidin-4-yl)-urea; Homo sapiens, Rattus norvegicus [Lee 2014]
- 1-trifluoromethoxyphenyl-3-(1-propionylpiperidin-4-yl)urea; Homo sapiens [Burmistrov 2018]
- 10-(sulfooxy)octadecanoic acid (IC50 is 0.028 mM); Homo sapiens [Tran 2005]
- 11-nonyloxy-undec-8-enoic acid (i.e. 11-nonyloxy-undec-8-enoic acid); Rattus norvegicus [Sellers 2005]
- 12,13-epoxyoctadecenoic acid (12,13-dihydroxyoctadecenoic acid reverses the effects of enzyme inhibition); Danio rerio [Froemel 2012]
- 12-(3-adamantan-1-yl-ureido) 2-chlorobenzyl dodecanoate; Homo sapiens [Kim 2007a]
- 12-(3-adamantan-1-yl-ureido) 2-methylpropyl dodecanoate; Homo sapiens [Kim 2007a]
- 12-(3-adamantan-1-yl-ureido) butan-2-yl dodecanoate; Homo sapiens [Kim 2007a]
- 12-(3-adamantan-1-yl-ureido) butyl dodecanoate; Homo sapiens [Kim 2007a]
- 12-(3-adamantan-1-yl-ureido) ethyl dodecanoate; Homo sapiens [Kim 2007a]
- 12-(3-adamantan-1-yl-ureido) N-(methylsulfonyl)dodecanylamide; Homo sapiens [Kim 2007a]
- 12-(3-adamantan-1-yl-ureido) N-(phenylsulfonyl)dodecanylamide; Homo sapiens [Kim 2007a]
- 12-(3-adamantan-1-yl-ureido) prop-2-en-1-yl dodecanoate; Homo sapiens [Kim 2007a]
- 12-(3-adamantan-1-yl-ureido) prop-2-yn-1-yl dodecanoate; Homo sapiens [Kim 2007a]
- 12-(3-adamantan-1-yl-ureido) propan-2-yl dodecanoate; Homo sapiens [Kim 2007a]
- 12-(3-adamantan-1-yl-ureido) propyl dodecanoate; Homo sapiens [Kim 2007a]
- 12-(3-adamantan-1-yl-ureido) tert-butyl dodecanoate; Homo sapiens [Kim 2007a]
- 12-(3-adamantan-1-yl-ureido)-dodecanoic acid; Homo sapiens, Mus musculus, Rattus norvegicus [Liu 2009a, Shen 2009c, Hung 2015]
- 12-(3-adamantan-1-yl-ureido)-dodecanoic acid (AUDA); Homo sapiens [Bloecher 2016]
- 12-(3-adamantan-1-yl-ureido)-dodecanoic acid (i.e. AUDA); Homo sapiens [Qiu 2011]
- 12-(3-adamantan-1-yl-ureido)-dodecanoic acid (i.e. AUDA, binding structure, overview); Mus musculus [Marino 2009]
- 12-(3-adamantan-1-yl-ureido)-dodecanoic acid (orally active inhibitor. Inhibition of soluble epoxide hydrolase is effective in persistently reducing blood pressure in female spontaneously hypertensive rats when 12-(3-adamantan-1-yl-ureido)-dodecanoic acid is applied during the perinatal phase); Rattus norvegicus [Koeners 2011]
- 12-(3-adamantan-1-yl-ureido)-dodecanoic acid butyl ester (i.e. AUDA-BE); Mus musculus, Homo sapiens [Liu 2010, Qiu 2011]
- 12-(3-adamantan-1-yl-ureido)-dodecanoic acid butyl ester (i.e. AUDA-BE, physiologic consequences of enzyme inhibition in vivo); Mus musculus [Schmelzer 2005]
- 12-(3-adamantan-1-yl-ureido)-dodecanoic acid butyl ester (selective sEH inhibitor); Mus musculus [Motoki 2008]
- 12-(3-adamantan-1-yl-ureido)-dodecanoic acid butyl ester (selective soluble epoxide hydrolase inhibitor); Mus musculus, Rattus norvegicus [Gross 2009]
- 12-(3-adamantan-1-yl-ureido)-dodecanoic acid butylester; Homo sapiens [Shen 2009c]
- 12-(3-adamantan-1-yl-ureido)-dodecanoic acid butylester (i.e. AUDA-BE); Mus musculus [Qiu 2011]
- 12-(3-adamantan-1-yl-ureido)dodecanoic acid; Rattus norvegicus, Homo sapiens [Olearczyk 2009, Li 2008, Revermann 2009, Inceoglu 2008, Kim 2014, la Buscato 2012]
- 12-(3-adamantan-1-yl-ureido)dodecanoic acid (AUDA); Homo sapiens, Mus musculus, Rattus norvegicus [Iliff 2009]
- 12-(3-adamantan-1-yl-ureido)dodecanoic acid (highly potent sEH inhibitor); Mus musculus [Parrish 2009]
- 12-(3-adamantan-1-yl-ureido)dodecanoic acid (i.e. AUDA); Mus musculus, Rattus norvegicus [Revermann 2010a, Eldrup 2010]
- 12-(3-adamantan-1-yl-ureido)dodecanoic acid (potent transition state inhibitor of sEH); Homo sapiens, Mus musculus [Ulu 2008]
- 12-(3-adamantan-1-yl-ureido)dodecanoic acid (selective soluble epoxide hydrolase inhibitor); Mus musculus, Rattus norvegicus [Gross 2009]
- 12-(3-adamantan-1-yl-ureido)dodecanoic acid butyl ester (AUDA-BE); Rattus norvegicus [Iliff 2009]
- 12-(3-adamantan-1-yl-ureido)dodecanoic acid butyl ester (AUDA-BE, displays improved bioavailability compared to AUDA); Homo sapiens [Iliff 2009]
- 12-(3-adamantan-1-yl-ureido)dodecanoic acid butyl ester (AUDA-BE, displays improved bioavailability compared to AUDA, can be administered ip to improve stroke outcome in a mouse model of ischemia/reperfusion injury); Mus musculus [Iliff 2009]
- 12-(3-adamantan-1-yl-ureido)dodecanoic acid butyl ester (highly potent sEH inhibitor); Mus musculus [Parrish 2009]
- 12-(3-adamantan-1-ylureido)-dodecanoic acid; Mus musculus [Lee 2012]
- 12-(3-adamantan-1-ylureido)-dodecanoic acid (very potent sEH inhibitor, sEH inhibitor treatment was not associated with an attenuation of lipopolysaccharide-induced inflammatory gene expression in the liver, and 12-(3-adamantan-1-ylureido)-dodecanoic acid does not protect from lipopolysaccharide-induced neutrophil infiltration); Mus musculus [Fife 2008]
- 12-(3-adamantan-1-ylureido)-dodecanoic acid polyethylene glycol ester; Mus musculus [Fife 2008]
- 12-(3-adamantan-1-ylureido)dodecanoic acid; Homo sapiens, Mus musculus, Rattus norvegicus [Liu 2009a]
- 12-(3-adamantan-1-ylureido)dodecanoic acid butyl ester; Homo sapiens, Mus musculus, Rattus norvegicus [Liu 2009a]
- 12-(3-adamantane-1-yl-ureido)-dodecanoic acid; Homo sapiens, Strongylocentrotus purpuratus [Wolf 2006, Harris 2008]
- 12-(3-adamantane-1-yl-ureido)dodecanoic acid (shows an IC50 of 0.00013 mg/ml); Homo sapiens [Shi 2008]
- 12-(3-adamantyl-ureido)-dodecanoic acid (AUDA, a tight binding inhibitor of enzyme sEH); Homo sapiens, Mus musculus, Rattus norvegicus [Liu 2015]
- 12-(3-adamantylureido)-dodecanoic acid; Homo sapiens [Burmistrov 2014]
- 12-[(tricyclo[3.3.1.13,7]dec-1-ylcarbamoyl)amino]dodecanoic acid; Canis lupus familiaris, Homo sapiens [Tsai 2010, Nishi 2010]
- 12-[[(cyclohexylamino)carbonyl]amino]-dodecanoic acid (i.e. CUDA); Homo sapiens [Xie 2010]
- 12-[[(tricyclo[3.3.1.13,7]dec-1-ylamino)carbonyl]amino]-dodecanoic acid; Gallus gallus [Shihadih 2015]
- 12-[[(tricyclo[3.3.1.13,7]dec-1-ylamino)carbonyl]amino]-dodecanoic acid (AUDA); Homo sapiens [Abis 2019]
- 12-[[(tricyclo[3.3.1.13,7]dec-1-ylamino)carbonyl]amino]-dodecanoic acid (i.e. AUDA); Homo sapiens [Xie 2010, Kim 2018]
- 12-sulfonoxy-cis-9-octadecenoic acid (IC50 is above 0.1 mM); Homo sapiens [Tran 2005]
- 12-sulfonoxy-trans-9-octadecenoic acid (IC50 is 0.016 mM); Homo sapiens [Tran 2005]

References:
[Thomas 1990] Thomas, H.; Schladt, L.; Doehmer, J.; Knehr, M.; Oesch, F. Rat and human liver cytosolic epoxide hydrolases: evidence for multiple forms at the level of protein and mRNA (1990), Environ. Health Perspect., 88, 49-55.
[Newman 2003] Newman, J.W.; Morisseau, C.; Harris, T.R.; Hammock, B.D. The soluble epoxide hydrolase encoded by EPXH2 is a bifunctional enzyme with novel lipid phosphate phosphatase activity (2003), Proc. Natl. Acad. Sci. USA, 100, 1558-1563.
[Jones 2005] Jones, P.D.; Wolf, N.M.; Morisseau, C.; Whetstone, P.; Hock, B.; Hammock, B.D. Fluorescent substrates for soluble epoxide hydrolase and application to inhibition studies (2005), Anal. Biochem., 343, 66-75.
[Morisseau 1998] Morisseau, C.; Du, G.; Newman, J.W.; Hammock, B.D. Mechanism of mammalian soluble epoxide hydrolase inhibition by chalcone oxide derivatives (1998), Arch. Biochem. Biophys., 356, 214-228.
[Tran 2005] Tran, K.L.; Aronov, P.A.; Tanaka, H.; Newman, J.W.; Hammock, B.D.; Morisseau, C. Lipid sulfates and sulfonates are allosteric competitive inhibitors of the N-terminal phosphatase activity of the mammalian soluble poxide hydrolase (2005), Biochemistry, 44, 12179-12187.
[Sellers 2005] Sellers, K.W.; Sun, C.; Diez-Freire, C.; Waki, H.; Morisseau, C.; Falck, J.R.; Hammock, B.D.; Paton, J.F.; Raizada, M.K. Novel mechanism of brain soluble epoxide hydrolase-mediated blood pressure regulation in the spontaneously hypertensive rat (2005), FASEB J., 19, 626-628.
[Harris 2006] Harris, T.R.; Morisseau, C.; Walzem, R.L.; Ma, S.J.; Hammock, B.D. The cloning and characterization of a soluble epoxide hydrolase in chicken (2006), Poult. Sci., 85, 278-287.
[Schmelzer 2005] Schmelzer, K.R.; Kubala, L.; Newman, J.W.; Kim, I.H.; Eiserich, J.P.; Hammock, B.D. Soluble epoxide hydrolase is a therapeutic target for acute inflammation (2005), Proc. Natl. Acad. Sci. USA, 102, 9772-9777.
[Wolf 2006] Wolf, N.M.; Morisseau, C.; Jones, P.D.; Hock, B.; Hammock, B.D. Development of a high-throughput screen for soluble epoxide hydrolase inhibition (2006), Anal. Biochem., 355, 71-80.
[Kim 2007a] Kim, I.H.; Nishi, K.; Tsai, H.J.; Bradford, T.; Koda, Y.; Watanabe, T.; Morisseau, C.; Blanchfield, J.; Toth, I.; Hammock, B.D. Design of bioavailable derivatives of 12-(3-adamantan-1-yl-ureido)dodecanoic acid, a potent inhibitor of the soluble epoxide hydrolase (2007), Bioorg. Med. Chem., 15, 312-323.
[Hwang 2007] Hwang, S.H.; Tsai, H.J.; Liu, J.Y.; Morisseau, C.; Hammock, B.D. Orally bioavailable potent soluble epoxide hydrolase inhibitors (2007), J. Med. Chem., 50, 3825-3840.
[Kim 2007b] Kim, I.H.; Tsai, H.J.; Nishi, K.; Kasagami, T.; Morisseau, C.; Hammock, B.D. 1,3-disubstituted ureas functionalized with ether groups are potent inhibitors of the soluble epoxide hydrolase with improved pharmacokinetic properties (2007), J. Med. Chem., 50, 5217-5226.
[Motoki 2008] Motoki, A.; Merkel, M.J.; Packwood, W.H.; Cao, Z.; Liu, L.; Iliff, J.; Alkayed, N.J.; Van Winkle, D.M. Soluble epoxide hydrolase inhibition and gene deletion are protective against myocardial ischemia-reperfusion injury in vivo (2008), Am. J. Physiol. Heart Circ. Physiol., 295, H2128-H2134.
[Anandan 2009] Anandan, S.K.; Do, Z.N.; Webb, H.K.; Patel, D.V.; Gless, R.D. Non-urea functionality as the primary pharmacophore in soluble epoxide hydrolase inhibitors (2009), Bioorg. Med. Chem. Lett., 19, 1066-1070.
[Xie 2009] Xie, Y.; Liu, Y.; Gong, G.; Smith, D.H.; Yan, F.; Rinderspacher, A.; Feng, Y.; Zhu, Z.; Li, X.; Deng, S.X.; Branden, L.; Vidovi?, D.; Chung, C.; Schuerer, S.; Morisseau, C.; Hammock, B.D.; Landry, D.W. Discovery of potent non-urea inhibitors of soluble epoxide hydrolase (2009), Bioorg. Med. Chem. Lett., 19, 2354-2359.
[Liu 2009a] Liu, J.Y.; Tsai, H.J.; Hwang, S.H.; Jones, P.D.; Morisseau, C.; Hammock, B.D. Pharmacokinetic optimization of four soluble epoxide hydrolase inhibitors for use in a murine model of inflammation (2009), Br. J. Pharmacol., 156, 284-296.
[Parrish 2009] Parrish, A.R.; Chen, G.; Burghardt, R.C.; Watanabe, T.; Morisseau, C.; Hammock, B.D. Attenuation of cisplatin nephrotoxicity by inhibition of soluble epoxide hydrolase (2009), Cell Biol. Toxicol., 25, 217-225.
[Olearczyk 2009] Olearczyk, J.J.; Quigley, J.E.; Mitchell, B.C.; Yamamoto, T.; Kim, I.H.; Newman, J.W.; Luria, A.; Hammock, B.D.; Imig, J.D. Administration of a substituted adamantyl urea inhibitor of soluble epoxide hydrolase protects the kidney from damage in hypertensive Goto-Kakizaki rats (2009), Clin. Sci., 116, 61-70.
[Gross 2009] Gross, G.J.; Nithipatikom, K. Soluble epoxide hydrolase: a new target for cardioprotection (2009), Curr. Opin. Investig. Drugs, 10, 253-258.
[Harris 2008] Harris, T.R.; Aronov, P.A.; Hammock, B.D. Soluble epoxide hydrolase homologs in Strongylocentrotus purpuratus suggest a gene duplication event and subsequent divergence (2008), DNA Cell Biol., 27, 467-477.
[Keserue 2008] Keserue, B.; Barbosa-Sicard, E.; Popp, R.; Fisslthaler, B.; Dietrich, A.; Gudermann, T.; Hammock, B.D.; Falck, J.R.; Weissmann, N.; Busse, R.; Fleming, I. Epoxyeicosatrienoic acids and the soluble epoxide hydrolase are determinants of pulmonary artery pressure and the acute hypoxic pulmonary vasoconstrictor response (2008), FASEB J., 22, 4306-4315.
[Li 2008] Li, J.; Carroll, M.A.; Chander, P.N.; Falck, J.R.; Sangras, B.; Stier, C.T. Soluble epoxide hydrolase inhibitor, AUDA, prevents early salt-sensitive hypertension (2008), Front. Biosci., 13, 3480-3487.
[Ulu 2008] Ulu, A.; Davis, B.B.; Tsai, H.J.; Kim, I.H.; Morisseau, C.; Inceoglu, B.; Fiehn, O.; Hammock, B.D.; Weiss, R.H. Soluble epoxide hydrolase inhibitors reduce the development of atherosclerosis in apolipoprotein e-knockout mouse model (2008), J. Cardiovasc. Pharmacol., 52, 314-323.
[Revermann 2009] Revermann, M.; Barbosa-Sicard, E.; Dony, E.; Schermuly, R.T.; Morisseau, C.; Geisslinger, G.; Fleming, I.; Hammock, B.D.; Brandes, R.P. Inhibition of the soluble epoxide hydrolase attenuates monocrotaline-induced pulmonary hypertension in rats (2009), J. Hypertens., 27, 322-331.
[Fife 2008] Fife, K.L.; Liu, Y.; Schmelzer, K.R.; Tsai, H.J.; Kim, I.H.; Morisseau, C.; Hammock, B.D.; Kroetz, D.L. Inhibition of soluble epoxide hydrolase does not protect against endotoxin-mediated hepatic inflammation (2008), J. Pharmacol. Exp. Ther., 327, 707-715.
[Shi 2008] Shi, D.H.; Xu, C.; Guo, B.X.; Wang, X.T.; Chen, Y.X.; Tan, R.X. Inhibition of soluble epoxide hydrolase by extracts derived from inflammation-treating Chinese medicinal herbs (2008), Phytother. Res., 22, 1264-1268.
[Inceoglu 2008] Inceoglu, B.; Jinks, S.L.; Ulu, A.; Hegedus, C.M.; Georgi, K.; Schmelzer, K.R.; Wagner, K.; Jones, P.D.; Morisseau, C.; Hammock, B.D. Soluble epoxide hydrolase and epoxyeicosatrienoic acids modulate two distinct analgesic pathways (2008), Proc. Natl. Acad. Sci. USA, 105, 18901-18906.
[Revermann 2010a] Revermann, M.; Schloss, M.; Barbosa-Sicard, E.; Mieth, A.; Liebner, S.; Morisseau, C.; Geisslinger, G.; Schermuly, R.T.; Fleming, I.; Hammock, B.D.; Brandes, R.P. Soluble epoxide hydrolase deficiency attenuates neointima formation in the femoral cuff model of hyperlipidemic mice (2010), Arterioscler. Thromb. Vasc. Biol., 30, 909-914.
[Liu 2010] Liu, J.Y.; Yang, J.; Inceoglu, B.; Qiu, H.; Ulu, A.; Hwang, S.H.; Chiamvimonvat, N.; Hammock, B.D. Inhibition of soluble epoxide hydrolase enhances the anti-inflammatory effects of aspirin and 5-lipoxygenase activation protein inhibitor in a murine model (2010), Biochem. Pharmacol., 79, 880-887.
[Shen 2009c] Shen, H.C.; Ding, F.X.; Deng, Q.; Xu, S.; Tong, X.; Zhang, X.; Chen, Y.; Zhou, G.; Pai, L.Y.; Alonso-Galicia, M.; Roy, S.; Zhang, B.; Tata, J.R.; Berger, J.P.; Colletti, S.L. A strategy of employing aminoheterocycles as amide mimics to identify novel, potent and bioavailable soluble epoxide hydrolase inhibitors (2009), Bioorg. Med. Chem. Lett., 19, 5716-5721.
[Eldrup 2010] Eldrup, A.B.; Soleymanzadeh, F.; Farrow, N.A.; Kukulka, A.; De Lombaert, S. Optimization of piperidyl-ureas as inhibitors of soluble epoxide hydrolase (2010), Bioorg. Med. Chem. Lett., 20, 571-575.
[Keserue 2010] Keserue, B.; Barbosa-Sicard, E.; Schermuly, R.T.; Tanaka, H.; Hammock, B.D.; Weissmann, N.; Fisslthaler, B.; Fleming, I. Hypoxia-induced pulmonary hypertension: comparison of soluble epoxide hydrolase deletion vs. inhibition (2010), Cardiovasc. Res., 85, 232-240.
[Qiu 2011] Qiu, H.; Li, N.; Liu, J.Y.; Harris, T.R.; Hammock, B.D.; Chiamvimonvat, N. Soluble epoxide hydrolase inhibitors and heart failure (2011), Cardiovasc. Ther., 29, 99-111.
[Wang 2010] Wang, Y.X.; Ulu, A.; Zhang, L.N.; Hammock, B. Soluble epoxide hydrolase in atherosclerosis (2010), Curr. Atheroscler. Rep., 12, 174-183.
[Marino 2009] Marino, J.P. Soluble epoxide hydrolase, a target with multiple opportunities for cardiovascular drug discovery (2009), Curr. Top. Med. Chem., 9, 452-463.
[Tsai 2010] Tsai, H.J.; Hwang, S.H.; Morisseau, C.; Yang, J.; Jones, P.D.; Kasagami, T.; Kim, I.H.; Hammock, B.D. Pharmacokinetic screening of soluble epoxide hydrolase inhibitors in dogs (2010), Eur. J. Pharm. Sci., 40, 222-238.
[Iliff 2009] Iliff, J.J.; Alkayed, N.J. Soluble epoxide hydrolase inhibition: targeting multiple mechanisms of ischemic brain injury with a single agent (2009), Future Neurol., 4, 179-199.
[Li 2009] Li, N.; Liu, J.Y.; Timofeyev, V.; Qiu, H.; Hwang, S.H.; Tuteja, D.; Lu, L.; Yang, J.; Mochida, H.; Low, R.; Hammock, B.D.; Chiamvimonvat, N. Beneficial effects of soluble epoxide hydrolase inhibitors in myocardial infarction model: Insight gained using metabolomic approaches (2009), J. Mol. Cell. Cardiol., 47, 835-845.
[Xie 2010] Xie, W.; Tang, X.; Lu, Q.; Ames, R.S.; Ratcliffe, S.J.; Li, H. Development of a high throughput cell-based assay for soluble epoxide hydrolase using BacMam technology (2010), Mol. Biotechnol., 45, 207-217.
[Marowsky 2009] Marowsky, A.; Burgener, J.; Falck, J.R.; Fritschy, J.M.; Arand, M. Distribution of soluble and microsomal epoxide hydrolase in the mouse brain and its contribution to cerebral epoxyeicosatrienoic acid metabolism (2009), Neuroscience, 163, 646-661.
[Nishi 2010] Nishi, K.; Kim, I.H.; Ma, S.J. Expression of the human soluble epoxide hydrolase in Escherichia coli by auto-induction for the study of high-throughput inhibition assays (2010), Protein Expr. Purif., 69, 34-38.
[Koeners 2011] Koeners, M.; Wesseling, S.; Ulu, A.; Sepúlveda, R.; Morisseau, C.; Braam, B.; Hammock, B.; Joles, J. Soluble epoxide hydrolase in the generation and maintenance of high blood pressure in spontaneously hypertensive rats (2011), Am. J. Physiol. Endocrinol. Metab., 300, 691-698.
[Thalji 2013] Thalji, R.K.; McAtee, J.J.; Belyanskaya, S.; Brandt, M.; Brown, G.D.; Costell, M.H.; Ding, Y.; Dodson, J.W.; Eisennagel, S.H.; Fries, R.E.; Gross, J.W.; Harpel, M.R.; Holt, D.A.; Israel, D.I.; Jolivette, L.J.; Krosky, D.; Li, H.; Lu, Q.; Mandichak, T.; Roethke, T.; Schnackenberg, C.G.; Schwartz, B.; Shewchuk, L.M. Discovery of 1-(1,3,5-triazin-2-yl)piperidine-4-carboxamides as inhibitors of soluble epoxide hydrolase (2013), Bioorg. Med. Chem. Lett., 23, 3584-3588.
[Pecic 2013] Pecic, S.; Pakhomova, S.; Newcomer, M.E.; Morisseau, C.; Hammock, B.D.; Zhu, Z.; Rinderspacher, A.; Deng, S.X. Synthesis and structure-activity relationship of piperidine-derived non-urea soluble epoxide hydrolase inhibitors (2013), Bioorg. Med. Chem. Lett., 23, 417-421.
[Burmistrov 2014] Burmistrov, V.; Morisseau, C.; Lee, K.S.; Shihadih, D.S.; Harris, T.R.; Butov, G.M.; Hammock, B.D. Symmetric adamantyl-diureas as soluble epoxide hydrolase inhibitors (2014), Bioorg. Med. Chem. Lett., 24, 2193-2197.
[Shihadih 2015] Shihadih, D.S.; Harris, T.R.; Yang, J.; Merzlikin, O.; Lee, K.S.; Hammock, B.D.; Morisseau, C. Identification of potent inhibitors of the chicken soluble epoxide hydrolase (2015), Bioorg. Med. Chem. Lett., 25, 276-279.
[Kim 2014] Kim, I.H.; Lee, I.H.; Nishiwaki, H.; Hammock, B.D.; Nishi, K. Structure-activity relationships of substituted oxyoxalamides as inhibitors of the human soluble epoxide hydrolase (2014), Bioorg. Med. Chem., 22, 1163-1175.
[Hung 2015] Hung, Y.W.; Hung, S.W.; Wu, Y.C.; Wong, L.K.; Lai, M.T.; Shih, Y.H.; Lee, T.S.; Lin, Y.Y. Soluble epoxide hydrolase activity regulates inflammatory responses and seizure generation in two mouse models of temporal lobe epilepsy (2015), Brain Behav. Immun., 43, 118-129.
[la Buscato 2012] la Buscato, E.; Bloecher, R.; Lamers, C.; Klingler, F.M.; Hahn, S.; Steinhilber, D.; Schubert-Zsilavecz, M.; Proschak, E. Design and synthesis of dual modulators of soluble epoxide hydrolase and peroxisome proliferator-activated receptors (2012), J. Med. Chem., 55, 10771-10775.
[Lee 2014] Lee, K.S.; Liu, J.Y.; Wagner, K.M.; Pakhomova, S.; Dong, H.; Morisseau, C.; Fu, S.H.; Yang, J.; Wang, P.; Ulu, A.; Mate, C.A.; Nguyen, L.V.; Hwang, S.H.; Edin, M.L.; Mara, A.A.; Wulff, H.; Newcomer, M.E.; Zeldin, D.C.; Hammock, B.D. Optimized inhibitors of soluble epoxide hydrolase improve in vitro target residence time and in vivo efficacy (2014), J. Med. Chem., 57, 7016-7030.
[Lee 2012] Lee, J.P.; Yang, S.H.; Lee, H.Y.; Kim, B.; Cho, J.Y.; Paik, J.H.; Oh, Y.J.; Kim, D.K.; Lim, C.S.; Kim, Y.S. Soluble epoxide hydrolase activity determines the severity of ischemia-reperfusion injury in kidney (2012), PLoS ONE, 7, e37075.
[Froemel 2012] Froemel, T.; Jungblut, B.; Hu, J.; Trouvain, C.; Barbosa-Sicard, E.; Popp, R.; Liebner, S.; Dimmeler, S.; Hammock, B.D.; Fleming, I. Soluble epoxide hydrolase regulates hematopoietic progenitor cell function via generation of fatty acid diols (2012), Proc. Natl. Acad. Sci. USA, 109, 9995-10000.
[Lee 2017] Lee, K.S.; Henriksen, N.M.; Ng, C.J.; Yang, J.; Jia, W.; Morisseau, C.; Andaya, A.; Gilson, M.K.; Hammock, B.D. Probing the orientation of inhibitor and epoxy-eicosatrienoic acid binding in the active site of soluble epoxide hydrolase (2017), Arch. Biochem. Biophys., 613, 1-11 .
[Liu 2015] Liu, J.Y.; Tsai, H.J.; Morisseau, C.; Lango, J.; Hwang, S.H.; Watanabe, T.; Kim, I.H.; Hammock, B.D. In vitro and in vivo metabolism of N-adamantyl substituted urea-based soluble epoxide hydrolase inhibitors (2015), Biochem. Pharmacol., 98, 718-731 .
[Burmistrov 2018] Burmistrov, V.; Morisseau, C.; Harris, T.R.; Butov, G.; Hammock, B.D. Effects of adamantane alterations on soluble epoxide hydrolase inhibition potency, physical properties and metabolic stability (2018), Bioorg. Chem., 76, 510-527 .
[Amano 2015] Amano, Y.; Tanabe, E.; Yamaguchi, T. Identification of N-ethylmethylamine as a novel scaffold for inhibitors of soluble epoxide hydrolase by crystallographic fragment screening (2015), Bioorg. Med. Chem., 23, 2310-2317 .
[Kim 2018] Kim, J.H.; Cho, I.S.; Ryu, J.; Lee, J.S.; Kang, J.S.; Kang, S.Y.; Kim, Y.H. In vitro and in silico investigation of anthocyanin derivatives as soluble epoxide hydrolase inhibitors (2018), Int. J. Biol. Macromol., 112, 961-967 .
[Bloecher 2016] Bloecher, R.; Lamers, C.; Wittmann, S.K.; Merk, D.; Hartmann, M.; Weizel, L.; Diehl, O.; Brueggerhoff, A.; Boss, M.; Kaiser, A.; Schader, T.; Goebel, T.; Grundmann, M.; Angioni, C.; Heering, J.; Geisslinger, G.; Wurglics, M.; Kostenis, E.; Bruene, B.; Steinhilber, D.; Schubert-Zsilavecz, M.; Kahn, K.a.h.n.t. N-Benzylbenzamides a novel merged scaffold for orally available dual soluble epoxide hydrolase/peroxisome proliferator-activated receptor gamma modulators (2016), J. Med. Chem., 59, 61-81 .
[Abis 2019] Abis, G.; Charles, R.L.; Eaton, P.; Conte, M.R. Expression, purification, and characterisation of human soluble epoxide hydrolase (hsEH) and of its functional C-terminal domain (2019), Protein Expr. Purif., 153, 105-113 .